Pathway figure: Metabolic Profiling of Jasminum grandiflorum L. Flowers and Protective Role against Cisplatin-Induced Nephrotoxicity: Network Pharmacology and In Vivo Validation
Paper: Metabolic Profiling of Jasminum grandiflorum L. Flowers and Protective Role against Cisplatin-Induced Nephrotoxicity: Network Pharmacology and In Vivo Validation. Moneerah J. Alqahtani, et al. Metabolites. 2022 Sep;12(9):792. PMC9502427, F6

Caption: The top pathways enriched to the target hits of JGF involved in the acute renal failure diseases illustrate the directly involved genes among JGF target hits. Red rectangles are the target genes in each pathway: (A) PI3K-Akt signaling pathway, (B) MAPK signaling pathway.
